Left side:
- 1-(9Z-octadecenoyl)-2-octadecanoyl-sn-glycerol [1-oleoyl-2-stearoyl-sn-glycerol]: CHEBI:75448; formula C39H74O5, charge 0; SMILES CCCCCCCC/C=C\CCCCCCCC(=O)OC[C@H](CO)OC(=O)CCCCCCCCCCCCCCCCC
- H2O [water]: CHEBI:15377; formula H2O, charge 0; SMILES O
Right side:
- 2-octadecanoylglycerol [2-stearoylglycerol]: CHEBI:75456; formula C21H42O4, charge 0; SMILES CCCCCCCCCCCCCCCCCC(=O)OC(CO)CO
- (9Z)-octadecenoate [oleate]: CHEBI:30823; formula C18H33O2, charge -1; SMILES CCCCCCCC/C=C\CCCCCCCC(=O)[O-]
- H(+) [hydron]: CHEBI:15378; formula H, charge 1; SMILES [H+]
Reaction SMILES (left to right): CCCCCCCC/C=C\CCCCCCCC(=O)OC[C@H](CO)OC(=O)CCCCCCCCCCCCCCCCC.[H]O[H]>>CCCCCCCCCCCCCCCCCC(=O)OC(CO)CO.CCCCCCCC/C=C\CCCCCCCC(=O)[O-].[H+]
Status: approved, chemically balanced.

Enzymes curated in Swiss-Prot (6 proteins, 3 organisms):
- Homo sapiens (Human): DAGLB, Diacylglycerol lipase-beta (Q8NCG7; physiological direction left-to-right; experimental; PMID:14610053); DAGLA, Diacylglycerol lipase-alpha (Q9Y4D2; physiological direction left-to-right; experimental; PMID:14610053)
- Mus musculus (Mouse): Dagla, Diacylglycerol lipase-alpha (Q6WQJ1; physiological direction left-to-right; by similarity); Daglb, Diacylglycerol lipase-beta (Q91WC9; by similarity)
- Rattus norvegicus (Rat): Daglb, Diacylglycerol lipase-beta (P0C1S9; physiological direction left-to-right; by similarity); Dagla, Diacylglycerol lipase-alpha (Q5YLM1; physiological direction left-to-right; by similarity)

Literature: PMID:14610053

These participants make up RHEA:38519: 1-(9Z-octadecenoyl)-2-octadecanoyl-sn-glycerol + H2O = 2-octadecanoylglycerol + (9Z)-octadecenoate + H(+)
Gene Ontology function: GO:0120516 diacylglycerol lipase activity
Specific form of: a 1,2-diacyl-sn-glycerol + H2O = a 2-acylglycerol + a fatty acid + H(+) (RHEA:33275)
